IL-34
Type: peptide

Targets:
colony stimulating factor 1 receptor [CSF1R] (agonist; human; PMID 18467591)
colony stimulating factor 1 receptor [CSF1R] (human)